Target: OCRL
Organism: Homo sapiens
Identifier: Q01968
Protein name: Inositol polyphosphate 5-phosphatase OCRL

Regulation collected from pathway and interaction resources:
1. RAB5A (Ras-related protein Rab-5A) activates OCRL [HINT, HPRD, IntAct, Lit-BM-17, SIGNOR, SPIKE; PMID 16902405, 19795375, 21378754, 25107275, 33722976]
2. Binding partners, no direction known: CLTC [BioGRID, HINT, HPRD, IntAct, Lit-BM-17, SPIKE; PMID 15353600, 16902405, 19536138, 25107275, 26496610, 15917292]; PHETA1 [HINT, HuRI, IntAct, LMPID; PMID 21666675, 25107275, 33961781, 35271311, 20133602, 21233288]; PHETA2 [HINT, HuRI, IntAct, LMPID; PMID 25107275, 33961781, 27107012, 32296183, 20133602, 21233288, 21666675]; RAB14 [HPRD, Lit-BM-17, SPIKE; PMID 16902405]; RAB1A [HINT, HPRD, IntAct, Lit-BM-17, SPIKE; PMID 16902405, 25107275]; RAB1B [HINT, IntAct, Lit-BM-17; PMID 21378754, 25107275]; RAB6A [HINT, HPRD, IntAct, Lit-BM-17, SPIKE; PMID 16902405, 21378754, 25107275, 33961781, 27173435]; RAB8A [HINT, HPRD, IntAct, Lit-BM-17, SPIKE; PMID 16902405, 21378754, 26824392, 29125462]

Intercellular roles and location: intracellular, receptor
SIGNOR pathways: Macropinocytosis 